Possible Homo sapiens genes, matched automatically to the figure's text: GPR162, PGF, VEGFA, VEGFD, VEGFC, VEGFB

Caption: Pharmacological inhibition of the cyclooxygenase-2 signalling pathway results in a shunting of arachidonic acid to the 5-lipoxygenase pathway or vice versa.
Paper: Cross-Talk between Cancer Cells and the Tumour Microenvironment: The Role of the 5-Lipoxygenase Pathway. Gillian Y. Moore, et al. Int J Mol Sci. 2017 Feb;18(2):236. PMC5343774, F4
Pathway figure: Pharmacological inhibition of the cyclooxygenase-2 signalling pathway results in a shunting of arachidonic acid to the 5-lipoxygenase pathway or vice versa
